ftsH
Bacillus subtilis 168, DBTBS 4.1

Genes
Genes Synonyms Direction Genome position Function COG ID
ftsH
+ 76984..78897 COG0465O

Operon evidence: Northern blotting (2.1 kb transcript)
Reference: Deuerling E, et al. (1995)
Comments: Northern blotting experiments in BSORF also show two longer transcripts, starting from the upstream hprT and yacA genes.

Promoters

Binding factor Regulation Location Absolute position Binding seq.(cis-element) Experimental evidence
SigA Promoter -42:+7 76912..76960 ATTGTTTGTATTGGAATGATTTTCTATGGTACTATTGAACATAGTTGTG Deuerling E, et al. (1995): PE

Terminator

Terminator sequence Absolute position Position from stop codon Free energy [kcal/mol] Downstream of
AAAAACTGCCGGCTGACGCTGGCAGTTTTTTTATGTAAAT
     >>>>>>>>    <<<<<<<<
78919..78938
22..41
-16.1
ftsH
